This small Subsystem describes an extended tdcABCDEFG operon (gene cluster), which encodes components of an anaerobically inducible, catabolite-repressible pathway, generating one molecule of ATP from the degradation of L-threonine to propionate via 2-ketobutyrate as an intermediate [1].

This gene cluster apparently also plays a role in anaerobic degradation of serine: (i) TdcE (e.g. fig|83333.1.peg.3060) has both pyruvate formate-lyase and 2-ketobutyrate formate-lyase activity; (ii) the TdcD protein is a propionate/acetate kinase [1]; (iii) L-threonine transporter, anaerobically inducible (TdcC, e.g. fig|83333.1.peg.3062) is also active with L-serine [2]; (iv) furthermore, a predicted L-serine dehydratase (EC 4.3.1.17) TdcG is a part of this operon and a putative L-serine transporter is located immediately downstream of it.

Other functional roles involved in this catabolic pathway, but encoded outside of the tdc operon have been included here as well:
- Pyruvate formate-lyase activating enzyme, which is also an essential activator of Threonine dehydratase, catabolic (EC 4.3.1.19), a glycyl radical enzyme [1];
- Phosphate acetyltransferase (PAT) - a necessary component of the proposed L-threonine to propionate pathway (see diagram)
- Acetate kinase (ACK), because it appears to contribute significantly to propionate production [1]

This operon is present in many (but not all) Enterobacteriales


Variant codes:

1 = a complete tdcABCDEFG operon, as in E. coli K12
2 = a shorter variant of the operon with one or more genes missing (sequencing mistakes and uncalled ORFs excluding)
-1 = Tdc operon in not detectable in a genome

References:

1. Heßlinger C., S.A. Fairhurst & G. Sawers. 1998. Novel keto acid formate-lyase and propionate kinase enzymes are components of an anaerobic pathway in Escherichia coli that degrades L-threonine to propionate. Mol.Microbiol.,27(2), p.477


3. Goss TJ, Schweizer HP, Datta P (1988). "Molecular characterization of the tdc operon of Escherichia coli K-12." J Bacteriol 1988;170(11);5352-9. PMID: 3053659

4. Hagewood BT, Ganduri YL, Datta P. Functional analysis of the tdcABC promoter of Escherichia coli: roles of TdcA and TdcR. J Bacteriol. 1994 Oct;176(20):6214-20.

5. Goss TJ, Datta P. Molecular cloning and expression of the biodegradative threonine dehydratase gene (tdc) of Escherichia coli K12. Mol Gen Genet. 1985;201(2):308-14.

6. Ganduri YL, Sadda SR, Datta MW, Jambukeswaran RK, Datta P. TdcA, a transcriptional activator of the tdcABC operon of Escherichia coli, is a member of the LysR family of proteins. Mol Gen Genet. 1993 Sep;240(3):395-402.

7. Schweizer HP, Datta P. Genetic analysis of the tdcABC operon of Escherichia coli K-12. J Bacteriol. 1988 Nov;170(11):5360-3.

These are the curators' notes on the SEED subsystem Threonine anaerobic catabolism gene cluster.